model_cgr1_July2018 (BioModels MODEL2408030004): Reactions with no subsystem (part 5 of 6)
Organism: an unnamed organism
780 reactions and 533 genes.

- D-Glucose 6-phosphate => 1D-myo-Inositol 1-phosphate in the cytosol. Myo Inositol 1 phosphate synthase (EC 5.5.1.4), no gene assigned.
- H2O + 1D-myo-Inositol 1-phosphate => Myo-Inositol + Phosphate in the cytosol. Myo-inositol 1-phosphatase (EC 3.1.3.25), encoded by AKG07_16795 or AKG07_16795.
- 1 alpha D Galactosyl myo inositol + H2O <=> D-Galactose + Myo-Inositol in the cytosol. 1-alpha-D-Galactosyl-myo-inositol galactohydrolase (EC 3.2.1.22), encoded by AKG07_12350.
- Epimelibiose + H2O <=> D-Galactose + D-Mannose in the cytosol. Epimelibiose galactohydrolase (EC 3.2.1.22), encoded by AKG07_12350.
- ATP + D-Galactose <=> ADP + Alpha-D-Galactose 1-phosphate + H+ in the cytosol. Galactokinase (EC 2.7.1.6), encoded by AKG07_10190 or AKG07_10190.
- Alpha-D-Galactose 1-phosphate + UDPglucose <=> D-Glucose 1-phosphate + UDPgalactose in the cytosol. UDPglucose--hexose-1-phosphate uridylyltransferase (EC 2.7.7.12), encoded by AKG07_10185.
- ATP + D-Glucose 1-phosphate + H+ => ADPglucose + Diphosphate in the cytosol. Glucose-1-phosphate adenylyltransferase (EC 2.7.7.27), encoded by AKG07_05125 or AKG07_05125.
- ADPglucose => ADP + Glycogen + H+ in the cytosol. glycogen synthase (ADPGlc) (EC 2.4.1.21), encoded by AKG07_05120.
- Glycogen => Branching glycogen in the cytosol. 1,4-alpha-glucan branching enzyme (glycogen -> bglycogen) (EC 2.4.1.18), encoded by AKG07_03385.
- Branching glycogen + Phosphate => D-Glucose 1-phosphate in the cytosol. Glycogen phosphorylase (EC 2.4.1.1), encoded by AKG07_15060.
- Maltopentaose + Phosphate <=> D-Glucose 1-phosphate + Maltotetraose in the cytosol. Maltodextrin phosphorylase (maltopentaose) (EC 2.4.1.1), encoded by AKG07_15060.
- Maltohexaose + Phosphate <=> D-Glucose 1-phosphate + Maltopentaose in the cytosol. Maltodextrin phosphorylase (maltohexaose) (EC 2.4.1.1), encoded by AKG07_15060.
- Maltoheptaose + Phosphate <=> D-Glucose 1-phosphate + Maltohexaose in the cytosol. Maltodextrin phosphorylase (maltoheptaose) (EC 2.4.1.1), encoded by AKG07_15060.
- D-Glucose 1-phosphate <=> D-Glucose 6-phosphate in the cytosol. Phosphoglucomutase (EC 5.4.2.2, 5.4.2.5, 5.4.2.8), encoded by AKG07_10145 or AKG07_10145.
- D-Glucose 6-phosphate + H2O => D-Glucose + Phosphate in the cytosol. PPGKr, encoded by AKG07_04550.
- D-Glucose <=> D-Fructose in the cytosol. xylose isomerase (EC 5.3.1.5), encoded by AKG07_15925.
- ATP + D-Fructose => ADP + D-Fructose 6-phosphate + H+ in the cytosol. hexokinase (D-fructose:ATP) (EC 2.7.1.1, 2.7.1.4), encoded by AKG07_14085.
- D-Glucose 6-phosphate + UDPglucose => H+ + Alpha,alpha'-Trehalose 6-phosphate + UDP in the cytosol. Alpha,alpha-trehalose-phosphate synthase (UDP-forming) (EC 2.4.1.15), encoded by AKG07_02760 or AKG07_02760.
- H2O + Alpha,alpha'-Trehalose 6-phosphate => Phosphate + Trehalose in the cytosol. trehalose-phosphatase (EC 3.1.3.12), encoded by AKG07_02765 or AKG07_02765.
- Trehalose <=> Maltose in the cytosol. Maltose trehalose isomerase (EC 5.4.99.16), encoded by AKG07_09615 or AKG07_09615.
- H2O + Maltose => 2 D-Glucose in the cytosol. Alpha glucosidase (EC 3.2.1.20), encoded by (AKG07_12025 or AKG07_14845) or (AKG07_12025 or AKG07_14845).
- Phosphate + Trehalose => D-Glucose 1-phosphate + D-Glucose in the cytosol. TPL, encoded by AKG07_08125.
- H2O + Maltohexaose => D-Glucose + Maltopentaose in the cytosol. Maltodextrin glucosidase (maltohexaose) (EC 3.2.1.20), encoded by AKG07_12025 or AKG07_14845.
- H2O + Maltopentaose => D-Glucose + Maltotetraose in the cytosol. Maltodextrin glucosidase (maltopentaose) (EC 3.2.1.20, 3.2.1.74), encoded by AKG07_12025 or AKG07_14845.
- H2O + Maltotetraose => D-Glucose + Maltotriose in the cytosol. Maltodextrin glucosidase (maltotetraose), encoded by AKG07_12025 or AKG07_14845.
- H2O + Maltotriose => D-Glucose + Maltose in the cytosol. Maltodextrin glucosidase (maltotriose) (EC 3.2.1.20), encoded by AKG07_12025 or AKG07_14845.
- Branching glycogen => Glycogen in the cytosol. glycogen debranching enzyme (bglycogen -> glycogen) (EC 2.4.1.18), encoded by AKG07_16200.
- Glycogen + Phosphate => D-Glucose 1-phosphate in the cytosol. Glycogen phosphorylase, encoded by AKG07_15060 or AKG07_15060.
- UDPglucose <=> UDPgalactose in the cytosol. UDPglucose 4-epimerase (EC 5.1.3.2), encoded by AKG07_10195 or (AKG07_10195 or AKG07_15750 or AKG07_10665).
- UDPgalactose => UDP-D-galacto-1,4-furanose in the cytosol. UDPgalactopyranose mutase (EC 5.4.99.9), encoded by AKG07_01450.
- Galactosylglycerol + H2O <=> D-Galactose + Glycerol in the cytosol. galactosylglycerol galactohydrolase (EC 3.2.1.22), encoded by AKG07_12350.
- H2O + Melibiitol <=> D-Galactose + D-Sorbitol in the cytosol. melibiitol galactohydrolase (EC 3.2.1.22), encoded by AKG07_12350.
- O2 + D-Sorbitol => D-Fructose + Hydrogen peroxide in the cytosol. D-sorbitol oxidase, encoded by AKG07_10745.
- D-Glyceraldehyde + H+ + Nicotinamide adenine dinucleotide - reduced <=> Glycerol + Nicotinamide adenine dinucleotide in the cytosol. alcohol dehydrogenase (glycerol) (EC 1.1.1.21, 1.1.1.72), encoded by AKG07_14110.
- ATP + Glycerol => ADP + Glycerol 3-phosphate + H+ in the cytosol. Glycerol kinase (EC 2.7.1.30), encoded by AKG07_03090 or AKG07_03090.
- Glycerol 3-phosphate + Nicotinamide adenine dinucleotide => Dihydroxyacetone phosphate + H+ + Nicotinamide adenine dinucleotide - reduced in the cytosol. Glycerol-3-phosphate dehydrogenase (NAD) (EC 1.1.1.8, 1.1.1.94), encoded by AKG07_02965 or AKG07_04370.
- L-Rhamnulose 1-phosphate <=> Dihydroxyacetone phosphate + L-Lactaldehyde in the cytosol. Rhamnulose-1-phosphate aldolase (EC 4.1.2.19), encoded by AKG07_15810.
- H2O + L-Lactaldehyde + Nicotinamide adenine dinucleotide => 2 H+ + L-Lactate + Nicotinamide adenine dinucleotide - reduced in the cytosol. Lactaldehyde dehydrogenase (EC 1.2.1.22), encoded by AKG07_15410.
- Glycerol 3-phosphate + Menaquinone 7 => Dihydroxyacetone phosphate + Menaquinol 7 in the cytosol. Glycerol 3 phosphate dehydrogenase  menaquinone 7, encoded by AKG07_03100 or AKG07_04370.
- Myo-Inositol + Nicotinamide adenine dinucleotide => 2-Inosose + H+ + Nicotinamide adenine dinucleotide - reduced in the cytosol. inositol 2-dehydrogenase (EC 1.1.1.18), encoded by AKG07_15495.
- H2O + 2 Nicotinamide adenine dinucleotide + UDPglucose => 3 H+ + 2 Nicotinamide adenine dinucleotide - reduced + UDP-D-glucuronate in the cytosol. UDPglucose 6-dehydrogenase (EC 1.1.1.22), encoded by AKG07_08675 or AKG07_08675.
- 4-Amino-5-hydroxymethyl-2-methylpyrimidine + UTP => 4-Amino-2-methyl-5-phosphomethylpyrimidine + H+ + UDP in the cytosol. Hydroxymethylpyrimidine kinase (UTP), encoded by AKG07_06545 or AKG07_06545.
- ATP + UDP <=> ADP + UTP in the cytosol. Nucleoside-diphosphate kinase (ATP:UDP) (EC 2.7.4.6), encoded by AKG07_05650 or AKG07_05650.
- H2O + UTP => H+ + Diphosphate + UMP in the cytosol. Nucleoside triphosphate pyrophosphorylase (utp) (EC 3.6.1.8, 3.6.1.9), encoded by AKG07_00610.
- O2 + Pyridoxine 5'-phosphate <=> Hydrogen peroxide + Pyridoxal 5'-phosphate in the cytosol. Pyridoxine 5'-phosphate oxidase (EC 1.4.3.5), encoded by AKG07_05175 or AKG07_05175.
- H2O + Two disacharide linked murein units, pentapeptide crosslinked tetrapeptide (A2pm->D-ala) (middle of chain) => Two linked disacharide pentapeptide and tetrapeptide murein units (uncrosslinked, middle of chain) in the cytosol. murein D,D-endopeptidase (murein5px4p), encoded by AKG07_09710.
- Two linked disacharide pentapeptide murein units (uncrosslinked, middle of chain) => D-Alanyl-D-alanine + Two disacharide linked murein units, pentapeptide corsslinked tripeptide (A2pm->A2pm) (middle of chain) in the cytosol. murein crosslinking transpeptidase 1B:(A2pm->A2pm), encoded by AKG07_12805.
- Two linked disacharide pentapeptide murein units (uncrosslinked, middle of chain) + Undecaprenyl-diphospho-N-acetylmuramoyl-(N-acetylglucosamine)-L-ala-D-glu-meso-2,6-diaminopimeloyl-D-ala-D-ala => H+ + Three linked disacharide pentapeptide murein units (uncrosslinked, middle of chain) + Undecaprenyl diphosphate in the cytosol. murein polymerizing transglycosylase 2 (three linked units), encoded by AKG07_12805 and AKG07_12595.
- Three linked disacharide pentapeptide murein units (uncrosslinked, middle of chain) => 2 D-Alanine + Three disacharide linked murein units (pentapeptide crosslinked tetrapeptide (A2pm->D-ala) tetrapeptide corsslinked tetrapeptide (A2pm->D-ala)) (middle of chain) in the cytosol. murein crosslinking transpeptidase 1A:(A2pm->D-ala), encoded by AKG07_06170 or AKG07_12805.
- Undecaprenyl-diphospho-N-acetylmuramoyl-(N-acetylglucosamine)-L-ala-D-glu-meso-2,6-diaminopimeloyl-D-ala-D-ala => H+ + Peptidoglycan subunit of Escherichia coli + Undecaprenyl diphosphate in the cytosol. Peptidoglycan subunit synthesis, encoded by AKG07_06170.
- Isopentenyl diphosphate <=> Dimethylallyl diphosphate in the cytosol. Isopentenyl-diphosphate D-isomerase (EC 5.3.3.2), encoded by AKG07_07590 or AKG07_07590.
- 1-hydroxy-2-methyl-2-(E)-butenyl 4-diphosphate + H+ + Nicotinamide adenine dinucleotide - reduced => H2O + Isopentenyl diphosphate + Nicotinamide adenine dinucleotide in the cytosol. 1-hydroxy-2-methyl-2-(E)-butenyl 4-diphosphate reductase (ipdp) (EC 1.17.1.2), encoded by AKG07_00805.
- All trans Decaprenyl diphosphate + Isopentenyl diphosphate => Diphosphate + Undecaprenyl diphosphate in the cytosol. Undecaprenyl-diphosphate synthase, encoded by AKG07_05380.
- C'-(3-Indolyl)-glycerol 3-phosphate => Glyceraldehyde 3-phosphate + Indole in the cytosol. Tryptophan synthase (indoleglycerol phosphate) (EC 4.1.2.8, 4.2.1.20), encoded by (AKG07_03930 and AKG07_03935) or (AKG07_03930 and AKG07_03935).
- H+ + Menaquinone 7 + Nicotinamide adenine dinucleotide - reduced => Menaquinol 7 + Nicotinamide adenine dinucleotide in the cytosol. NADH dehydrogenase  Menaquinone 7  no proton, encoded by AKG07_13135.
- Cytosine + H2O + H+ <=> Ammonium + Uracil in the cytosol. Cytosine deaminase (EC 3.5.4.1), encoded by AKG07_16355.
- 1-Pyrroline-5-carboxylate + 2 H+ + Nicotinamide adenine dinucleotide phosphate - reduced => Nicotinamide adenine dinucleotide phosphate + L-Proline in the cytosol. Pyrroline-5-carboxylate reductase (EC 1.5.1.2), encoded by AKG07_16365 or AKG07_16365.
- 1-Pyrroline-5-carboxylate + 2 H+ + Nicotinamide adenine dinucleotide - reduced <=> Nicotinamide adenine dinucleotide + L-Proline in the cytosol. Pyrroline-5-carboxylate reductase(nadh) (EC 1.5.1.2, 1.5.99.8), encoded by AKG07_16365.
- ATP + L-Proline + TRNA(Pro) => AMP + Diphosphate + L-Prolyl-tRNA(Pro) in the cytosol. Prolyl-tRNA synthetase (EC 6.1.1.15), encoded by AKG07_02315.
- L-Glutamate 5-phosphate + H+ + Nicotinamide adenine dinucleotide - reduced => L-Glutamate 5-semialdehyde + Nicotinamide adenine dinucleotide + Phosphate in the cytosol. Glutamate 5 semialdehyde dehydrogenase (EC 1.2.1.41), encoded by AKG07_05610.
- L-Aspartate + ATP + L-Glutamine + H2O => AMP + L-Asparagine + L-Glutamate + H+ + Diphosphate in the cytosol. Asparagine synthase (glutamine-hydrolysing) (EC 6.3.5.4), encoded by AKG07_04455.
- L-Asparagine + H2O => L-Aspartate + Ammonium in the cytosol. L-asparaginase (EC 3.5.1.1, 3.5.1.38, 3.5.5.4), encoded by AKG07_02240.
- L-Aspartate + ATP + Ammonium => AMP + L-Asparagine + H+ + Diphosphate in the cytosol. Asparagine synthetase (EC 6.3.1.1, 6.3.5.4), encoded by AKG07_04455.
- L-Asparagine + ATP + TRNA(Asn) => AMP + L-Asparaginyl-tRNA(Asn) + Diphosphate in the cytosol. Asparaginyl-tRNA synthetase (EC 6.1.1.22), encoded by AKG07_03430.
- L-Aspartate + Carbamoyl phosphate => N-Carbamoyl-L-aspartate + H+ + Phosphate in the cytosol. Aspartate carbamoyltransferase (EC 2.1.3.2), encoded by AKG07_04035 or AKG07_04035.
- (S)-Dihydroorotate + H2O <=> N-Carbamoyl-L-aspartate + H+ in the cytosol. Dihydroorotase (EC 3.5.2.3), encoded by AKG07_04030 or AKG07_04030.
- L-Aspartate + ATP <=> 4-Phospho-L-aspartate + ADP in the cytosol. Aspartate kinase (EC 2.7.2.4), encoded by AKG07_08100 or AKG07_08100.
- L-Aspartate 4-semialdehyde + Nicotinamide adenine dinucleotide phosphate + Phosphate <=> 4-Phospho-L-aspartate + H+ + Nicotinamide adenine dinucleotide phosphate - reduced in the cytosol. Aspartate-semialdehyde dehydrogenase (EC 1.2.1.11), encoded by AKG07_08095 or AKG07_08095.
- L-Aspartate + H2O + O2 => Hydrogen peroxide + Ammonium + Oxaloacetate in the cytosol. L-aspartate oxidase (EC 1.4.3.16, 1.4.3.2), encoded by AKG07_00970 or AKG07_00970.
- L-Aspartate + O2 => Hydrogen peroxide + H+ + Iminoaspartate in the cytosol. L-aspartate oxidase (EC 1.4.3.16), encoded by AKG07_00970.
- L-Aspartate + ATP + TRNA(Asp) => AMP + L-Aspartyl-tRNA(Asp) + Diphosphate in the cytosol. Aspartyl-tRNA synthetase (EC 6.1.1.12, 6.1.1.23), encoded by AKG07_16475.
- 5-amino-1-(5-phospho-D-ribosyl)imidazole-4-carboxylate + L-Aspartate + ATP => (S)-2-[5-Amino-1-(5-phospho-D-ribosyl)imidazole-4-carboxamido]succinate + ADP + H+ + Phosphate in the cytosol. Phosphoribosylaminoimidazolesuccinocarboxamide synthase (EC 6.3.2.6), encoded by AKG07_14950 or AKG07_14950.
- 2 ATP + L-Glutamine + H2O + Bicarbonate => 2 ADP + Carbamoyl phosphate + L-Glutamate + 2 H+ + Phosphate in the cytosol. Carbamoyl-phosphate synthase (glutamine-hydrolysing) (EC 6.3.5.5), encoded by AKG07_04020 or (AKG07_04015 and AKG07_04020).
- L-Glutamine + H2O => L-Glutamate + Ammonium in the cytosol. Glutaminase (EC 1.4.1.13, 1.4.7.1, 3.5.1.2), encoded by AKG07_01065.
- D-Glyceraldehyde + H+ + Nicotinamide adenine dinucleotide phosphate - reduced => Glycerol + Nicotinamide adenine dinucleotide phosphate in the cytosol. alcohol dehydrogenase (glycerol, NADP) (EC 1.1.1.2, 1.1.1.21, 1.1.1.372), encoded by AKG07_15245.
- D-Glyceraldehyde + H2O + Nicotinamide adenine dinucleotide <=> (R)-Glycerate + 2 H+ + Nicotinamide adenine dinucleotide - reduced in the cytosol. D-Glyceraldehyde dehydrogenase (EC 1.2.1.3), encoded by AKG07_05785 or AKG07_12550 or AKG07_14035.
- ATP + (R)-Glycerate => 3-Phospho-D-glycerate + ADP + H+ in the cytosol. Glycerate kinase (EC 2.7.1.31), encoded by AKG07_10150 or AKG07_10150.
- 3-Phospho-D-glycerate + Nicotinamide adenine dinucleotide => 3-Phosphohydroxypyruvate + H+ + Nicotinamide adenine dinucleotide - reduced in the cytosol. Phosphoglycerate dehydrogenase (EC 1.1.1.95), encoded by AKG07_02805 or AKG07_02805.
- D-Glycerate 2-phosphate <=> 3-Phospho-D-glycerate in the cytosol. Phosphoglycerate mutase (EC 5.4.2.1, 5.4.2.11, 5.4.2.12), encoded by AKG07_07860 or (AKG07_07860 or AKG07_03670).
- ATP + (R)-Glycerate => D-Glycerate 2-phosphate + ADP + H+ in the cytosol. glycerate kinase (EC 2.7.1.165, 2.7.1.31), encoded by AKG07_10150.
- 2-Hydroxy-3-oxopropanoate + H+ + Nicotinamide adenine dinucleotide - reduced <=> (R)-Glycerate + Nicotinamide adenine dinucleotide in the cytosol. tartronate semialdehyde reductase (EC 1.1.1, 1.1.1.60), encoded by AKG07_10595.
- D-Fructose 1,6-bisphosphate + H2O => D-Fructose 6-phosphate + Phosphate in the cytosol. Fructose-bisphosphatase (EC 3.1.3.11), encoded by AKG07_00825 or AKG07_00825.
- D-Glucosamine 1-phosphate <=> D-Glucosamine 6-phosphate in the cytosol. phosphoglucosamine mutase (EC 5.4.2.10), encoded by AKG07_16900.
- Coenzyme A + Malonate semialdehyde + Nicotinamide adenine dinucleotide => Acetyl-CoA + CO2 + Nicotinamide adenine dinucleotide - reduced in the cytosol. Methylmalonate-semialdehyde dehydrogenase (malonic semialdehyde) (EC 1.2.1, 1.2.1.18, 1.2.1.27), encoded by AKG07_10410 or AKG07_10605.
- 4-Amino-5-hydroxymethyl-2-methylpyrimidine + GTP => 4-Amino-2-methyl-5-phosphomethylpyrimidine + GDP + H+ in the cytosol. Hydroxymethylpyrimidine kinase (GTP), encoded by AKG07_06545 or AKG07_06545.
- Glycolaldehyde + H2O + Nicotinamide adenine dinucleotide => Glycolate + 2 H+ + Nicotinamide adenine dinucleotide - reduced in the cytosol. Glycolaldehyde dehydrogenase (EC 1.2.1.21), encoded by AKG07_15410.
- Glycolate + O2 => Glyoxylate + Hydrogen peroxide in the cytosol. Glycolate oxidase (EC 1.1.3.15), encoded by AKG07_00045 or AKG07_00045.
- 5-amino-1-(5-phospho-D-ribosyl)imidazole + CO2 <=> 5-amino-1-(5-phospho-D-ribosyl)imidazole-4-carboxylate + H+ in the cytosol. Phosphoribosylaminoimidazole carboxylase (EC 4.1.1.21), encoded by (AKG07_01335 and AKG07_01330) or (AKG07_01330 and AKG07_01335).
- H+ + Ornithine => CO2 + Putrescine in the cytosol. Ornithine Decarboxylase (EC 4.1.1.17), encoded by AKG07_04960.
- 5-Dehydro-D-gluconate + H+ + Nicotinamide adenine dinucleotide phosphate - reduced <=> D-Gluconate + Nicotinamide adenine dinucleotide phosphate in the cytosol. 5-dehydro-D-gluconate reductase (EC 1.1.1, 1.1.1.69), encoded by AKG07_00950.
- ATP + D-Gluconate => 6-Phospho-D-gluconate + ADP + H+ in the cytosol. gluconokinase (EC 2.7.1.12), encoded by AKG07_16760.
- 4-Aminobutanal + H2O + Nicotinamide adenine dinucleotide => 4-Aminobutanoate + 2 H+ + Nicotinamide adenine dinucleotide - reduced in the cytosol. Aminobutyraldehyde dehydrogenase (EC 1.2.1.-, 1.2.1.19, 1.2.1.3), encoded by AKG07_10220.
- AMP + ATP <=> 2 ADP in the cytosol. Adenylate kinase (EC 2.7.4.3), encoded by AKG07_08505 or AKG07_08505.
- AMP + GTP <=> ADP + GDP in the cytosol. Adentylate kinase (GTP) (EC 2.7.4.10, 2.7.4.4), encoded by AKG07_08505 or AKG07_08505.
- ATP => CAMP + Diphosphate in the cytosol. Adenylate cyclase (EC 4.6.1.1), encoded by AKG07_06285.
- CAMP + H2O => AMP + H+ in the cytosol. 3',5'-cyclic-nucleotide phosphodiesterase (EC 3.1.4.17, 3.1.4.53), encoded by (AKG07_13735 or AKG07_02415) or AKG07_13735.
- ADPribose + H2O => AMP + 2 H+ + Alpha-D-Ribose 5-phosphate in the cytosol. ADPribose diphosphatase (EC 3.6.1.13), encoded by AKG07_06430.
- N-Acetyl-D-glucosamine(anhydrous)N-Acetylmuramic acid + H2O <=> N-Acetyl-D-glucosamine + 1,6-anhydrous-N-Acetylmuramate in the cytosol. N-Acetyl-D-glucosamine(anhydrous)N-Acetylmuramyl beta -1,4-N-acetylglucosaminidase, encoded by AKG07_00065 or AKG07_05545 or _18820 or _16635.
- N-Acetyl-D-glucosamine + ATP => N-Acetyl-D-glucosamine 6-phosphate + ADP + H+ in the cytosol. N-acetylglucosamine kinase (EC 2.7.1.59), encoded by AKG07_13285.
- N-Acetyl-D-glucosamine 6-phosphate + H2O => Acetate + D-Glucosamine 6-phosphate in the cytosol. N-acetylglucosamine-6-phosphate deacetylase (EC 3.5.1.25), encoded by AKG07_00060 or AKG07_00060.
- 1,6-anhydrous-N-Acetylmuramate + ATP + H2O => N-acetylmuramate 6-phosphate + ADP + H+ in the cytosol. 1,6-anhydrous-N-Acetylmuramate kinase, encoded by AKG07_11245.
- N-acetylmuramate 6-phosphate + H2O => N-Acetyl-D-glucosamine 6-phosphate + D-Lactate in the cytosol. N-acetylmuramate 6-phosphate hydrolase (EC 4.2.1.126), encoded by AKG07_00425.
- N,N'-diacetylchitobiose + H2O => 2 N-Acetyl-D-glucosamine in the cytosol. diacetylchitobiose hydrolase (EC 3.2.1.52), encoded by AKG07_00065.
- Cys-Gly + H2O => L-Cysteine + Glycine in the cytosol. Alanyl aminopeptidase (cys-gly) (EC 3.4.11.1, 3.4.11.2, 3.4.11.23), encoded by AKG07_03545 or AKG07_03545.
- ATP + Biotin + H+ => Biotinyl 5 AMP + Diphosphate in the cytosol. Biotin acetyl CoA carboxylase ligase (EC 6.2.1.11, 6.3.4.10, 6.3.4.11), encoded by AKG07_01320 or AKG07_01320.
- (R)-3-Hydroxybutanoate + Nicotinamide adenine dinucleotide <=> Acetoacetate + H+ + Nicotinamide adenine dinucleotide - reduced in the cytosol. 3-HYDROXYBUTYRATE-DEHYDROGENASE-RXN (EC 1.1.1.30), encoded by AKG07_15615.
- Tungsten bispterin cofactor mono-guanine dinucleotide + GTP + H+ => Tungsten bispterin cofactor guanine dinucleotide + Diphosphate in the cytosol. tungsten bispterin guanine dinucleotide synthase, encoded by AKG07_10115.
- Choline + Nicotinamide adenine dinucleotide => Betaine aldehyde + H+ + Nicotinamide adenine dinucleotide - reduced in the cytosol. Choline dehydrogenase (EC 1.1.1, 1.1.1.1), encoded by AKG07_00325.
- Betaine aldehyde + H2O + Nicotinamide adenine dinucleotide <=> Glycine betaine + 2 H+ + Nicotinamide adenine dinucleotide - reduced in the cytosol. Betaine-aldehyde dehydrogenase (EC 1.2.1.8), encoded by AKG07_10430.
- GTP + H2O => Cyclic pyranopterin monophosphate + Diphosphate in the cytosol. cyclic pyranopterin monophosphate synthase (EC 4.1.99.18), encoded by AKG07_14745 and AKG07_14710.
- 2 ATP + CO2 + H2O + Ammonium => 2 ADP + Carbamoyl phosphate + 3 H+ + Phosphate in the cytosol. Carbamoyl-phosphate synthase (ammonia) (EC 6.3.4.16), encoded by AKG07_04015 and AKG07_04020.
- Hydrogen cyanide + Thiosulfate => H+ + Sulfite + Thiocyanate in the cytosol. Cyanide sulfurtransferase (EC 2.8.1.1), encoded by AKG07_12130.
- 2 Ferrocytochrome c + 0.5 O2 => 2 Ferricytochrome c + H2O in the cytosol. CYO1b, encoded by (AKG07_05270 and AKG07_06040 and AKG07_06035 and AKG07_05995 and AKG07_05260) or (AKG07_05995 and AKG07_05270 and AKG07_06035 and AKG07_06040).
- Cytidine + H2O + H+ => Ammonium + Uridine in the cytosol. Cytidine deaminase (EC 3.5.4.5), encoded by AKG07_06960 or AKG07_06960.
- Deoxyadenosine + H2O + H+ => Deoxyinosine + Ammonium in the cytosol. Deoxyadenosine deaminase (EC 3.5.4.4), encoded by AKG07_06950.
- Deoxycytidine + H2O + H+ => Deoxyuridine + Ammonium in the cytosol. deoxycytidine deaminase (EC 3.5.4.5), encoded by AKG07_06960.
- ATP + Deoxyuridine => ADP + DUMP + H+ in the cytosol. deoxyuridine kinase (ATP:Deoxyuridine) (EC 2.7.1.145, 2.7.1.21), encoded by AKG07_08085.
- 2-Dehydro-3-deoxy-D-gluconate + ATP => 2-Dehydro-3-deoxy-D-gluconate 6-phosphate + ADP + H+ in the cytosol. 2-dehydro-3-deoxygluconokinase (EC 2.7.1.178, 2.7.1.45), encoded by AKG07_12890 or AKG07_10380.
- 2-Dehydro-3-deoxy-D-gluconate 6-phosphate => Glyceraldehyde 3-phosphate + Pyruvate in the cytosol. 2-dehydro-3-deoxy-phosphogluconate aldolase (EC 4.1.2.14, 4.1.2.55), encoded by AKG07_12895.
- ATP + Deoxyribose => 2-Deoxy-D-ribose 5-phosphate + ADP + H+ in the cytosol. Deoxyribokinase (EC 2.7.1.15), encoded by AKG07_10910.
- (S)-3-Hydroxyoctadecanoyl-CoA <=> H2O + Trans-Octadec-2-enoyl-CoA in the cytosol. 3-hydroxyacyl-CoA dehydratase (3-hydroxyoctadecanoyl-CoA) (EC 4.2.1.134, 4.2.1.17), encoded by AKG07_00195.
- Flavin adenine dinucleotide oxidized + Stearoyl-CoA (n-C18:0CoA) <=> Flavin adenine dinucleotide reduced + Trans-Octadec-2-enoyl-CoA in the cytosol. acyl-CoA dehydrogenase (octadecanoyl-CoA), encoded by AKG07_15155.
- Reduced adrenal ferredoxin + 2 Nicotinamide adenine dinucleotide phosphate <=> Oxidized adrenal ferredoxin + 2 Nicotinamide adenine dinucleotide phosphate - reduced in the cytosol. FRDO2r (EC 1.18.1.6), encoded by AKG07_08880.
- H2O + Melibiose => D-Galactose + D-Glucose in the cytosol. a-galactosidase (melibiose) (EC 3.2.1.22), encoded by AKG07_12350.
- ATP + GDP => AMP + H+ + Guanosine 3',5'-bis(diphosphate) in the cytosol. GDP diphosphokinase (EC 2.7.6.5), encoded by AKG07_04160.
- H2O + Guanosine 3',5'-bis(diphosphate) => GDP + Diphosphate in the cytosol. guanosine-3',5'-bis(diphosphate) 3'-diphosphatase (EC 3.1.7.2), encoded by AKG07_04160.
- D-Glucarate => 5-Dehydro-4-deoxy-D-glucarate + H2O in the cytosol. glucarate dehydratase (EC 4.2.1.40), encoded by AKG07_13770.
- 5-Dehydro-4-deoxy-D-glucarate + H+ => 25dptn + CO2 + H2O in the cytosol. DHDGLCD, encoded by AKG07_13805.
- Flavin adenine dinucleotide oxidized + Glutaryl-CoA + H+ => Crotonoyl-CoA + CO2 + Flavin adenine dinucleotide reduced in the cytosol. Glutaryl-CoA dehydrogenase (citosol) (EC 1.3.8.6, 1.3.99.7), encoded by AKG07_17215.
- Sn-Glycero-3-phosphocholine + H2O => Choline + Glycerol 3-phosphate + H+ in the extracellular space. GPDDA1e, encoded by AKG07_17165.
- Sn-Glycero-3-phosphoethanolamine + H2O => Ethanolamine + Glycerol 3-phosphate + H+ in the extracellular space. GPDDA2e, encoded by AKG07_17165.
- Glycerophosphoserine + H2O => Glycerol 3-phosphate + H+ + L-Serine in the extracellular space. GPDDA3e, encoded by AKG07_17165.
- Glycerophosphoglycerol + H2O => Glycerol 3-phosphate + Glycerol + H+ in the extracellular space. GPDDA4e, encoded by AKG07_17165.
- Sn-Glycero-3-phospho-1-inositol + H2O => Glycerol 3-phosphate + H+ + Myo-Inositol in the extracellular space. GPDDA5e, encoded by AKG07_17165.
- 2 Reduced glutathione + Hydrogen peroxide => Oxidized glutathione + 2 H2O in the cytosol. glutathione peridoxase (EC 1.11.1.9), encoded by AKG07_05365.
- GTP + H2O => 2-Amino-4-hydroxy-6-(erythro-1,2,3-trihydroxypropyl)dihydropteridine triphosphate + Formate + H+ in the cytosol. GTP cyclohydrolase I (EC 3.5.4.16), encoded by AKG07_15645 or AKG07_15645.
- 2-Amino-4-hydroxy-6-(erythro-1,2,3-trihydroxypropyl)dihydropteridine triphosphate + 3 H2O => Dihydroneopterin + 2 H+ + 3 Phosphate in the cytosol. Alkaline phosphatase  Dihydroneopterin (EC 3.1.3.1), no gene assigned.
- Dihydroneopterin => 2 Amino 4 hydroxy 6 hydroxymethyl 7 8 dihydropteridine + Glycolaldehyde in the cytosol. Dihydroneopterin aldolase reversible, encoded by AKG07_15655 or AKG07_15655.
- 2 Amino 4 hydroxy 6 hydroxymethyl 7 8 dihydropteridine + ATP => 2 Amino 4 hydroxy 6 hydroxymethyl 7 8 dihydropteridine diphosphate + AMP + H+ in the cytosol. 2-amino-4-hydroxy-6-hydroxymethyldihydropteridine diphosphokinase, encoded by AKG07_15660.
- Dihydroneopterin => 6-hydroxymethyl dihydropterin + Glycolaldehyde in the cytosol. Dihydroneopterin aldolase reversible (EC 4.1.2.25), encoded by AKG07_15655 or AKG07_15655.
- 6-hydroxymethyl dihydropterin + ATP => 6-hydroxymethyl-dihydropterin pyrophosphate + AMP + H+ in the cytosol. 6-hydroxymethyl-dihydropterin pyrophosphokinase (EC 2.7.6.3), encoded by AKG07_15660.
- GTP + 3 H2O => 2 5 Diamino 6 hydroxy 4 5 phosphoribosylamino pyrimidine + Formate + 2 H+ + Diphosphate in the cytosol. GTP cyclohydrolase II, encoded by AKG07_00545.
- 2 5 Diamino 6 hydroxy 4 5 phosphoribosylamino pyrimidine + H2O + H+ => 5-Amino-6-(5'-phosphoribosylamino)uracil + Ammonium in the cytosol. Diaminohydroxyphosphoribosylaminopyrimidine deaminase, encoded by AKG07_00555.